MNXR191724: reaction in the MetaNetX namespace

Reaction: Cu:pyrimidine-2,6-bis(thiocarboxylate) radical + trichloromethyl(.) = Cu:pyrimidine-2,6-bis(thiocarboxylate) + tetrachloromethane
Mass and charge balanced.
Compounds:
- Cu:pyrimidine-2,6-bis(thiocarboxylate) radical (MNXM1106172; metacycM:CPD-8209), C7H4Cl2CuNO2S2, charge 0, SMILES O=C1S[Cu](Cl)(Cl)N2C1=CC=CC2C(=O)[S]
- trichloromethyl(.) (MNXM1112470; chebi:30737), CCl3, charge 0, SMILES Cl[C](Cl)Cl
- Cu:pyrimidine-2,6-bis(thiocarboxylate) (MNXM11207; metacycM:CPD-8208), C7H4ClCuNO2S2, charge 0, SMILES O=C1S[Cu]2(Cl)SC(=O)C3C=CC=C1N32
- tetrachloromethane (MNXM3103; chebi:27385), CCl4, charge 0, SMILES ClC(Cl)(Cl)Cl

The same reaction in each source database:
- MetaCyc RXN-8394: Cu:pyrimidine-2,6-bis(thiocarboxylate) + carbon tetrachloride = Cu:pyrimidine-2,6-bis(thiocarboxylate) radical + trichloromethyl radical
